Organism: Homo sapiens

Regulation collected from pathway and interaction resources:
- E2F4 (Transcription factor E2F4) regulates transcription of [this gene product] [HTRIdb; PMID 17531812]

Intercellular roles and location: intracellular

Target: QTRT2
Identifier: Q9H974
Protein name: Queuine tRNA-ribosyltransferase accessory subunit 2